Reaction: sitosterol + H(+) + O2 + NADPH = NADP(+) + stigmasterol + 2 H2O
Mass and charge balanced.
Compounds:
- sitosterol (MNXM1371567; chebi:27693), C29H50O, charge 0, SMILES CC[C@H](CC[C@@H](C)[C@H]1CC[C@H]2[C@@H]3CC=C4C[C@@H](O)CC[C@]4(C)[C@H]3CC[C@]12C)C(C)C
- H(+) (MNXM1; mnx:PROTON), H, charge 1, SMILES [H+]
- O2 (MNXM735438; chebi:15379), O2, charge 0, SMILES O=O
- NADPH (MNXM738702; chebi:57783), C21H26N7O17P3, charge -4, SMILES NC(=O)C1=CN([C@@H]2O[C@H](COP(=O)([O-])OP(=O)([O-])OC[C@H]3O[C@@H](N4C=NC5=C4N=CN=C5N)[C@H](OP(=O)([O-])[O-])[C@@H]3O)[C@@H](O)[C@H]2O)C=CC1
- NADP(+) (MNXM5; chebi:58349), C21H25N7O17P3, charge -3, SMILES NC(=O)C1=CC=C[N+]([C@@H]2O[C@H](COP(=O)([O-])OP(=O)([O-])OC[C@H]3O[C@@H](N4C=NC5=C4N=CN=C5N)[C@H](OP(=O)([O-])[O-])[C@@H]3O)[C@@H](O)[C@H]2O)=C1
- stigmasterol (MNXM739074; chebi:28824), C29H48O, charge 0, SMILES CC[C@H](/C=C/[C@@H](C)[C@H]1CC[C@H]2[C@@H]3CC=C4C[C@@H](O)CC[C@]4(C)[C@H]3CC[C@]12C)C(C)C
- H2O (WATER; mnx:WATER), H2O, charge 0, SMILES [H]O[H]

The same reaction in each source database:
- KEGG: beta-Sitosterol + NADPH + H+ + Oxygen <=> Stigmasterol + NADP+ + 2 H2O
- Rhea: sitosterol + NADPH + O2 + H(+) = stigmasterol + NADP(+) + 2 H2O
- ModelSEED: NADPH + O2 + H+ + Sitosterol = 2 H2O + NADP + Stigmasterol

Names: beta-sitosterol,NADPH:oxygen oxidoreductase (22,23-dehydrogenating); RXN-4243.c; sterol 22-desaturase
EC numbers: 1.14.19.41 (sterol 22-desaturase); 1.3.1.-
Source identifiers: KEGG R07489, Rhea 46576, ModelSEED rxn23911
MetaNetX MNXR149947
